Subunit: POMC
Organism: Homo sapiens

Complexes listed under this subunit:
1. b-Endorphin_byPOMC: POMC x6 [CellChatDB, CellPhoneDB, Guide2Pharma, PDB; PMID 10493100, 11101306, 10358030, 12007532; PDB:6tub]